ACLY (Homo sapiens): relations recorded in HumanCyc
The pairs below are inferred automatically from reactions and complexes. Any citations are for those, not for the pair itself.

ACLY catalyses a step that follows the step catalysed by AANAT [PMID 1371749, 2295639, 8661026, 10722724, 13084583, 22102020 and 6 more]; ABHD5 [PMID 22718913]; ACAA1 [PMID 22718913]; ACAT1 [PMID 17371050, 22718913]; ACAT2 [PMID 1371749, 2295639, 7911016, 9380443, 15733928, 22102020 and 6 more]; ACOT1 [PMID 1371749, 11696000, 15638818, 16423998, 16934754, 16940157 and 15 more]; ACOT12 [PMID 1371749, 2295639, 6109001, 11696000, 15638818, 16423998 and 19 more]; ACOT2 [PMID 16940157, 22718913]; ACOT4 [PMID 16940157, 22718913]; ACOT7 [PMID 1371749, 11696000, 15638818, 16423998, 16934754, 16940157 and 15 more]; ACOT8 [PMID 22718913]; ACOT9 [PMID 22718913]; AGPAT1 [PMID 838734, 1371749, 2295639, 9212163, 9461603, 15367102 and 15 more]; AGPAT2 [PMID 1371749, 2295639, 9212163, 9461603, 15367102, 16495223 and 14 more]; AGPAT3 [PMID 1371749, 9212163, 9461603, 12925777, 15367102, 16495223 and 18 more]; AGPAT4 [PMID 1371749, 2295639, 9212163, 9461603, 15367102, 16495223 and 14 more]; AGPAT5 [PMID 1371749, 2295639, 9212163, 9461603, 15367102, 16495223 and 15 more]; ALAS1 [PMID 2095458, 22718913]; ALAS2 [PMID 2095458, 22718913]; AWAT1 [PMID 22718913]; AWAT2 [PMID 1371749, 15220349, 15671038, 16106050, 22102020, 22718913 and 7 more]; BAAT [PMID 1371749, 2037576, 2295639, 8034703, 9153233, 10092594 and 19 more]; CERS1 [PMID 1371749, 9872981, 16100120, 16793762, 18165233, 20502986 and 14 more]; CERS2 [PMID 1371749, 16100120, 16793762, 18165233, 20110363, 20502986 and 14 more]; CERS3 [PMID 1371749, 16100120, 16793762, 18165233, 20502986, 20919646 and 14 more].
ACLY catalyses a step that follows the step catalysed by CERS4 [PMID 1371749, 12912983, 16100120, 16793762, 18165233, 20502986 and 14 more]; CERS5 [PMID 1371749, 16100120, 16793762, 18165233, 20502986, 20919646 and 13 more]; CERS6 [PMID 1371749, 15823095, 16100120, 16793762, 18165233, 20502986 and 15 more]; CHAT [PMID 1339386, 1371749, 2295639, 10861222, 22102020, 22718913 and 5 more]; CLYBL [PMID 22718913, 24334609]; COASY [PMID 1371749, 2295639, 11923312, 11994049, 14514684, 22102020 and 6 more]; CPT1A [PMID 44, 1371749, 1988962, 2295639, 3955080, 7551818 and 47 more]; CPT1B [PMID 44, 1371749, 1988962, 2295639, 3955080, 7551818 and 46 more]; CPT1C [PMID 44, 1988962, 2295639, 3955080, 7551818, 7977144 and 32 more]; CPT2 [PMID 44, 1528846, 1988962, 2295639, 3955080, 7551818 and 33 more]; CRAT [PMID 12526798, 22718913]; CROT [PMID 10486279, 22718913]; DGAT1 [PMID 1371749, 2295639, 9756920, 11481335, 11672446, 14521909 and 8 more]; DGAT2 [PMID 1371749, 2295639, 9756920, 11481335, 11672446, 14521909 and 8 more]; DLAT [PMID 2198287, 22718913]; ELOVL1 [PMID 1371749, 12371743, 16036915, 18728184, 20937905, 22102020 and 7 more]; ELOVL2 [PMID 1371749, 12371743, 20937905, 22102020, 22718913, 23932781 and 4 more]; ELOVL4 [PMID 1371749, 2295639, 11138005, 15189125, 16036915, 18329855 and 8 more]; ELOVL5 [PMID 1371749, 10970790, 12371743, 20937905, 22102020, 22718913 and 5 more]; ELOVL6 [PMID 1371749, 11567032, 19505953, 20937905, 21959040, 22102020 and 6 more]; ELOVL7 [PMID 1371749, 19505953, 19826053, 20937905, 21959040, 22102020 and 6 more]; FAR1 [PMID 1371749, 15220348, 22102020, 22718913, 23932781, 24286864 and 3 more]; FAR2 [PMID 1371749, 15220348, 22102020, 22718913, 23932781, 24286864 and 3 more]; FASN [PMID 1371749, 2295639, 2669958, 7567999, 11756679, 12689621 and 8 more]; GCAT [PMID 22718913].
ACLY catalyses a step that follows the step catalysed by GLYAT [PMID 22718913]; GLYATL1 [PMID 22718913]; GLYATL2 [PMID 22718913]; GNPAT [PMID 1371749, 2295639, 8186247, 9459311, 9536089, 10553003 and 7 more]; GNPNAT1 [PMID 1371749, 2295639, 18675810, 22102020, 22718913, 23932781 and 4 more]; GPAM [PMID 1371749, 18238778, 18718904, 19336658, 22102020, 22718913 and 5 more]; GPAT2 [PMID 1371749, 18238778, 18718904, 19336658, 22102020, 22718913 and 5 more]; GPAT3 [PMID 1371749, 9212163, 9461603, 15367102, 16495223, 16620771 and 13 more]; GPAT4 [PMID 1371749, 2295639, 9212163, 9461603, 15367102, 16495223 and 16 more]; HGSNAT [PMID 22718913]; HIBCH [PMID 2295639, 8824301, 13457352, 22718913]; HMGCR [PMID 1371749, 1967820, 2295639, 6833883, 10698924, 17015489 and 8 more]; HMGCS1 [PMID 1358203, 1371749, 2295639, 7913309, 22102020, 22718913 and 5 more]; HMGCS2 [PMID 1358203, 2295639, 7893153, 22718913]; KAT2A [PMID 22718913, 29211711]; LCLAT1 [PMID 1371749, 9212163, 9461603, 15152008, 15367102, 16495223 and 15 more]; LPCAT1 [PMID 1371749, 9212163, 9461603, 15367102, 15485873, 16243729 and 19 more]; LPCAT2 [PMID 1371749, 16243729, 16704971, 16864775, 17182612, 18195019 and 9 more]; LPCAT3 [PMID 1371749, 16243729, 16704971, 16864775, 17182612, 18195019 and 12 more]; LPCAT4 [PMID 1371749, 9212163, 9461603, 15367102, 15485873, 16243729 and 22 more]; LRAT [PMID 22718913]; MBOAT1 [PMID 1371749, 18195019, 18287005, 18458083, 18772128, 18781350 and 8 more]; MBOAT2 [PMID 1371749, 16243729, 16704971, 16864775, 17182612, 18195019 and 12 more]; MBOAT7 [PMID 1371749, 18094042, 18772128, 22102020, 22718913, 23932781 and 4 more]; MOGAT1 [PMID 1371749, 2295639, 12618427, 12824082, 14970677, 22102020 and 7 more].
ACLY catalyses a step that follows the step catalysed by MOGAT2 [PMID 1371749, 2295639, 12618427, 12824082, 14970677, 22102020 and 7 more]; MOGAT3 [PMID 1371749, 12618427, 12824082, 14970677, 22102020, 22718913 and 6 more]; NAA20 [PMID 18570629, 22718913]; NAA25 [PMID 18570629, 22718913]; NAGS [PMID 7126172, 22718913]; NAT1 [PMID 1371749, 9024171, 19842618, 22102020, 22718913, 23932781 and 4 more]; NAT2 [PMID 1371749, 9024171, 19842618, 22102020, 22718913, 23932781 and 4 more]; NAT8 [PMID 22718913]; NMT1 [PMID 1371749, 3006923, 7797518, 8124721, 8151761, 9353336 and 9 more]; NMT2 [PMID 1371749, 1548743, 3006923, 9353336, 9506952, 11527981 and 8 more]; SAT1 [PMID 1371749, 1985966, 2295639, 7873553, 8360194, 12803540 and 8 more]; SAT2 [PMID 2295639, 12803540, 22718913]; SOAT1 [PMID 1371749, 2295639, 8049197, 8407899, 9020103, 9756920 and 13 more]; SOAT2 [PMID 1371749, 2295639, 8049197, 8407899, 9756920, 10438503 and 10 more]; SPTLC1 [PMID 1371749, 2295639, 9363775, 10722674, 17023427, 17331073 and 16 more]; SPTLC2 [PMID 1371749, 2295639, 9363775, 10722674, 17023427, 17331073 and 16 more]; SPTLC3 [PMID 1371749, 9363775, 10722674, 17023427, 17331073, 19416851 and 15 more]; SPTSSA [PMID 1371749, 9363775, 10722674, 17023427, 17331073, 19416851 and 15 more].
ACLY catalyses a step that precedes the step catalysed by AANAT [PMID 1371749, 2295639, 8661026, 10722724, 13084583, 22102020 and 6 more]; ACAA1 [PMID 22718913]; ACACA [PMID 1371749, 2295639, 7732023, 9099716, 10677481, 16854592 and 15 more]; ACACB [PMID 2295639, 20952656, 22718913]; ACAT1 [PMID 17371050, 22718913]; ACAT2 [PMID 1371749, 2295639, 7911016, 9380443, 15733928, 22102020 and 6 more]; ACOT12 [PMID 2295639, 6109001, 16951743, 16951744, 22718913]; CHAT [PMID 1339386, 1371749, 2295639, 10861222, 22102020, 22718913 and 5 more]; CLYBL [PMID 22718913, 24334609]; CRAT [PMID 12526798, 22718913]; DLAT [PMID 2198287, 22718913]; GCAT [PMID 22718913]; GNPNAT1 [PMID 1371749, 2295639, 18675810, 22102020, 22718913, 23932781 and 4 more]; GOT1 [PMID 2225456, 2295639, 6930651, 7460273, 22718913]; GOT1L1 [PMID 22718913]; HGSNAT [PMID 1371749, 17397050, 18024218, 19823584, 20583299, 22102020 and 6 more]; HMGCS1 [PMID 1358203, 1371749, 2295639, 7913309, 22102020, 22718913 and 5 more]; HMGCS2 [PMID 1358203, 2295639, 7893153, 22718913]; LPCAT1 [PMID 22718913]; LPCAT2 [PMID 22718913]; LRAT [PMID 22718913]; MDH1 [PMID 1371749, 2295639, 2775751, 3052244, 6625603, 9933076 and 12 more]; MDH2 [PMID 20167786, 22718913]; NAA20 [PMID 18570629, 22718913]; NAA25 [PMID 18570629, 22718913].
ACLY catalyses a step that precedes the step catalysed by NAGS [PMID 7126172, 22718913]; NAT1 [PMID 1371749, 9024171, 19842618, 22102020, 22718913, 23932781 and 4 more]; NAT2 [PMID 1371749, 9024171, 19842618, 22102020, 22718913, 23932781 and 4 more]; NAT8 [PMID 22718913]; PCK1 [PMID 1371749, 2295639, 2981716, 8325643, 11851336, 13438893 and 10 more]; PCK2 [PMID 22718913]; SAT1 [PMID 1371749, 1985966, 2295639, 7873553, 8360194, 12803540 and 8 more]; SAT2 [PMID 2295639, 12803540, 22718913]; SLC33A1 [PMID 1371749, 2295639, 9096318, 12739170, 19061983, 22102020 and 7 more].